Fundamental representation for TAG synthesis and accumulation pathway in C reinhardtii
Metabolic Engineering of Microalgal Based Biofuel Production: Prospects and Challenges. Chiranjib Banerjee, et al. Front Microbiol. 2016;7:432. PMC4815533, Figure 1

Fundamental representation for TAG synthesis and accumulation pathway in C reinhardtii. DAG, diacylglycerol; DGAT,diacylglycerol acyl transferase; G-3-P, glycerol-3-phosphate;. ACCase, acetyl-CoA carboxylase; ACP, acyl carrier protein; FFA, free fatty acid; DHAP, dihydroxyacetone phosphate; MAT, malonyl-CoA:ACPtransacylase; PAT, lysophosphatidic acid acyltransferase; LPA,lysophosphatidic acid; PA, phosphatidic acid; PAP, phosphatidic acidphosphatase; TAG, triacylglycerol.
